UCA1 can enhance expression of AKT1 and activate it through phosphorylation
The Role of Long Non-coding RNAs in Cancer Metabolism: A Concise Review. Soudeh Ghafouri-Fard, et al. Front Oncol. 2020;10:555825. PMC7573295, Figure 1

(A) UCA1 can enhance expression of AKT1 and activate it through phosphorylation. AKT1 activates mTOR, thus facilitating STAT3 phosphorylation and nuclear translocation. These events lead to over-expression of HK2. In addition, mTOR inhibits miR-143 which targets HK2. Therefore, mTOR has a prominent effect in enhancing HK2 expression (). (B) HK2 is located in the mitochondrial membrane and facilitates conversion of glucose to glucose-6-phosphte. Glucose-6-phosphate enters the pentose phosphate pathway to produce pentose phosphate for nucleic acid synthesis which is needed for proliferation of cancer cells. In addition, glucose-6-phosphate can be converted to pyruvate to enter tri-carboxylic acid (TCA) cycle and produce citrate which is needed for the synthesis of membrane components (phospholipids and cholesterol), thus being necessary for tumor proliferation ().

Text mining of the figure suggests these Homo sapiens genes: HK2, MTOR, STAT3
